Enzyme: 4-vinylguaiacol dioxygenase
EC 1.13.11.94
Class: Oxidoreductases > Acting on single donors with incorporation of molecular oxygen (oxygenases) > With incorporation of two atoms of oxygen
Systematic name: 4-vinylguaiacol:oxygen oxidoreductase
Also called: Ado; aromatic dioxygenase

## Reaction
  (1) 4-vinylguaiacol + O2 = vanillin + formaldehyde
  (2) 4-vinylphenol + O2 = 4-hydroxybenzaldehyde + formaldehyde

## Reactions in KEGG
  4-Vinylguaiacol + Oxygen <=> 4-Hydroxy-3-methoxy-benzaldehyde + Formaldehyde (R13379)
  4-Hydroxystyrene + Oxygen <=> 4-Hydroxybenzaldehyde + Formaldehyde (R13380)

## Substrates
  4-vinylguaiacol; O2; 4-vinylphenol

## Products
  vanillin; formaldehyde; 4-hydroxybenzaldehyde

## Comment
  The enzyme was isolated from the bacterium Caulobacter segnis and the fungus Thermothelomyces thermophilus. It is used as an economic option in lignin degradation since it does not require a cofactor.

## Orthologs
  4-vinylguaiacol dioxygenase (ADO, cso, K27873)

## History
  EC 1.13.11.94 created 2024

## References
  Furuya T et al. A coenzyme-independent decarboxylase/oxygenase cascade for the efficient synthesis of vanillin. Chembiochem 15:2248-54 (2014) PMID:25164030
  Ni J et al. A Coenzyme-Free Biocatalyst for the Value-Added Utilization of Lignin-Derived Aromatics. J Am Chem Soc 140:16001-16005 (2018) PMID:30376327
